Compound: Cyanidin 3-O-glucoside
KEGG compound C08604
Also called: Chrysanthemin; Cyanidin 3-O-beta-D-glucoside

Properties:
* Formula: C21H21O11
* Exact mass: 449.1084
* Mol weight: 449.38

Reactions:
* Cyanidin + UDP-glucose <=> Cyanidin 3-O-glucoside + UDP (R06535, EC 2.4.1.115)
* Cyanidin 3-O-glucoside + p-Coumaroyl-CoA <=> Cyanidin 3-O-(6-O-p-coumaroyl)glucoside + CoA (R06544, EC 2.3.1.215)
* Cyanidin 3-O-glucoside + UDP-glucose <=> Cyanidin 3,5-O-diglucoside + UDP (R06546, EC 2.4.1.298)
* Cyanidin 3-O-glucoside <=> Peonidin 3-O-glucoside (R06548)
* Cyanidin 3-O-glucoside + Malonyl-CoA <=> Cyanidin 3-O-(6-O-malonyl-beta-D-glucoside) + CoA (R06817, EC 2.3.1.171)
* Cyanidin 3-O-glucoside + UDP-L-rhamnose <=> Cyanidin 3-O-rutinoside + UDP (R06818, EC 2.4.1.-)
* Cyanidin 3-O-glucoside + UDP-glucose <=> Cyanidin 3-O-sophoroside + UDP (R07878, EC 2.4.1.297)
* Cyanidin 3-O-glucoside + Caffeoyl-CoA <=> Cyanidin 3-(6-p-caffeoyl)glucoside + CoA (R07928, EC 2.3.1.215)
* UDP-glucuronate + Cyanidin 3-O-glucoside <=> UDP + Cyanidin 3-O-(2-O-beta-D-glucuronosyl)-beta-D-glucoside (R09635, EC 2.4.1.254)
* 1-O-Vanilloyl-beta-D-glucose + Cyanidin 3-O-glucoside <=> Vanillate + Cyanidin 3,7-di-O-beta-D-glucoside (R10259, EC 2.4.1.300)
* 1-O-Sinapoyl-beta-D-glucose + Cyanidin 3-O-glucoside <=> Sinapate + Cyanidin 3,5-O-diglucoside (R10261, EC 2.4.1.299)
* Cyanidin 3-O-glucoside + UDP-D-xylose <=> Cyanidin 3-O-beta-D-sambubioside + UDP (R10291, EC 2.4.2.51)

Pathways:
* Anthocyanin biosynthesis (map00942)
* Biosynthesis of secondary metabolites (map01110)

Classification:
* Lipids > PK  Polyketides > PK12 Flavonoids > PK1201 Anthocyanidins
* Phytochemical compounds > Flavonoids > Flavonoids > Anthocyanidins and anthocyanins
* Glycosides > O-glycosides > Anthocyanin glycosides > Glycosylated cyanidin
* Dietary phytochemicals [br08012.html] > Flavonoids

Cross-references:
* CAS: 7084-24-4
* PubChem: 10797
* LIPIDMAPS: LMPK12010110
* KNApSAcK: C00002374 C00042427
* NIKKAJI: J231.541F
